Oliveira2005 - Genome-scale metabolic network of Lactococcus lactis (iAO358) (BioModels MODEL1507180014): genome-scale metabolic model of Lactococcus lactis
Oliveira2005 - Genome-scale metabolic network of Lactococcus lactis (iAO358)
This model is described in the article:
Modeling Lactococcus lactis using a genome-scale flux model.
Oliveira AP, Nielsen J, Förster J.
BMC Microbiol. 2005; 5: 39
BACKGROUND: Genome-scale flux models are useful tools to represent and analyze microbial metabolism. In this work we reconstructed the metabolic network of the lactic acid bacteria Lactococcus lactis and developed a genome-scale flux model able to simulate and analyze network capabilities and whole-cell function under aerobic and anaerobic continuous cultures. Flux balance analysis (FBA) and minimization of metabolic adjustment (MOMA) were used as modeling frameworks. RESULTS: The metabolic network was reconstructed using the annotated genome sequence from L. lactis ssp. lactis IL1403 together with physiological and biochemical information. The established network comprised a total of 621 reactions and 509 metabolites, representing the overall metabolism of L. lactis. Experimental data reported in the literature was used to fit the model to phenotypic observations. Regulatory constraints had to be included to simulate certain metabolic features, such as the shift from homo to heterolactic fermentation. A minimal medium for in silico growth was identified, indicating the requirement of four amino acids in addition to a sugar. Remarkably, de novo biosynthesis of four other amino acids was observed even when all amino acids were supplied, which is in good agreement with experimental observations. Additionally, enhanced metabolic engineering strategies for improved diacetyl producing strains were designed. CONCLUSION: The L. lactis metabolic network can now be used for a better u

The model has 865 reactions, 534 metabolites and 0 genes. Metabolites by compartment: cytoplasm 436, extracellular 98.

Subsystems (reactions, genes):
- Reactions with no subsystem: 525, 0
- Exchange and demand reactions: 205, 0
- Transport reactions: 135, 0

Biomass reaction BIOMass: 26 ATP + 0.074 DNA + 0.032 LIP + 0.015 LTA + 0.119 PG + 0.064 POLYS + 4.201 PROT + 0.329 RNA => 26 ADP + BIOMASS + 26 phosphate

Biomass reaction BIOMass: 19 ATP + 0.074 DNA + 0.032 LIP + 0.015 LTA + 0.119 PG + 0.064 POLYS + 4.201 PROT + 0.329 RNA => 19 ADP + BIOMASS + 19 phosphate